ginsenoside Rb1
Rattus norvegicus, Comparative Toxicogenomics Database, MeSH C442759

Ginsenoside Rb1 results in increased expression of mRNA:
- Bmp2, Igf1, Runx2, Tgfb1 (PMID 27470910)

Ginsenoside Rb1 results in increased activity of protein:
- CAMKII (PMID 15607330)

Interactions in context:
- ginsenoside Rb1 inhibits the reaction [Aluminum Chloride results in decreased expression of BMP2 mRNA] (PMID 27470910)
- Cyclosporine inhibits the reaction [ginsenoside Rb1 inhibits the reaction [alpha-Chlorohydrin results in increased cleavage of CASP1 protein]] (PMID 38373586)
- ginsenoside Rb1 inhibits the reaction [alpha-Chlorohydrin results in increased cleavage of CASP1 protein] (PMID 38373586)
- Cyclosporine inhibits the reaction [ginsenoside Rb1 inhibits the reaction [alpha-Chlorohydrin results in increased cleavage of GSDMD protein]] (PMID 38373586)
- ginsenoside Rb1 inhibits the reaction [alpha-Chlorohydrin results in increased cleavage of GSDMD protein] (PMID 38373586)
- ginsenoside Rb1 inhibits the reaction [Aluminum Chloride results in decreased expression of IGF1 mRNA] (PMID 27470910)
- ginsenoside Rb1 inhibits the reaction [alpha-Chlorohydrin results in increased secretion of IL18 protein] (PMID 38373586)
- ginsenoside Rb1 inhibits the reaction [alpha-Chlorohydrin results in increased secretion of IL1B protein] (PMID 38373586)
- ginsenoside Rb1 inhibits the reaction [Lipopolysaccharides results in increased secretion of IL6 protein] (PMID 17655881)
- ginsenoside Rb1 inhibits the reaction [Lipopolysaccharides results in increased expression of ITGAM protein] (PMID 17655881)
- ginsenoside Rb1 inhibits the reaction [Lipopolysaccharides results in increased expression of ITGB2 protein] (PMID 17655881)
- Cyclosporine inhibits the reaction [ginsenoside Rb1 promotes the reaction [alpha-Chlorohydrin results in increased lipidation of and results in increased localization of MAP1LC3B protein]] (PMID 38373586)
- ginsenoside Rb1 promotes the reaction [alpha-Chlorohydrin results in increased lipidation of and results in increased localization of MAP1LC3B protein] (PMID 38373586)
- Cyclosporine inhibits the reaction [ginsenoside Rb1 inhibits the reaction [alpha-Chlorohydrin results in increased expression of NLRP3 protein]] (PMID 38373586)
- ginsenoside Rb1 inhibits the reaction [alpha-Chlorohydrin results in increased expression of NLRP3 protein] (PMID 38373586)
- Cyclosporine inhibits the reaction [ginsenoside Rb1 inhibits the reaction [alpha-Chlorohydrin results in decreased expression of PARK protein]] (PMID 38373586)
- ginsenoside Rb1 inhibits the reaction [alpha-Chlorohydrin results in decreased expression of PARK protein] (PMID 38373586)
- TFEB protein promotes the reaction [ginsenoside Rb1 inhibits the reaction [alpha-Chlorohydrin results in decreased expression of PARK protein]] (PMID 38373586)
- Cyclosporine inhibits the reaction [ginsenoside Rb1 inhibits the reaction [alpha-Chlorohydrin results in decreased expression of PINK1 protein]] (PMID 38373586)
- ginsenoside Rb1 inhibits the reaction [alpha-Chlorohydrin results in decreased expression of PINK1 protein] (PMID 38373586)
- TFEB protein promotes the reaction [ginsenoside Rb1 inhibits the reaction [alpha-Chlorohydrin results in decreased expression of PINK1 protein]] (PMID 38373586)
- ginsenoside Rb1 inhibits the reaction [Aluminum Chloride results in decreased expression of RUNX2 mRNA] (PMID 27470910)
- Cyclosporine inhibits the reaction [ginsenoside Rb1 inhibits the reaction [alpha-Chlorohydrin results in increased expression of SQSTM1 protein]] (PMID 38373586)
- ginsenoside Rb1 inhibits the reaction [alpha-Chlorohydrin results in increased expression of SQSTM1 protein] (PMID 38373586)
- TFEB protein promotes the reaction [ginsenoside Rb1 inhibits the reaction [alpha-Chlorohydrin results in increased expression of SQSTM1 protein]] (PMID 38373586)
- ginsenoside Rb1 inhibits the reaction [alpha-Chlorohydrin results in decreased expression of and affects the localization of TFEB protein] (PMID 38373586)
- ginsenoside Rb1 inhibits the reaction [Aluminum Chloride results in decreased expression of TGFB1 mRNA] (PMID 27470910)

Effects on cell and tissue processes:
- ginsenoside Rb1 inhibits the reaction [alpha-Chlorohydrin results in increased negative regulation of mitochondrial membrane potential], in Kidney Tubules, Epithelial Cells, Cell Line (PMID 38373586)
- [astragaloside A co-treated with notoginsenoside R1 co-treated with ginsenoside Rb1 co-treated with ginsenoside Rg1] inhibits the reaction [cobaltous chloride results in increased positive regulation of apoptotic process], in PC12 Cells (PMID 23073196)
- ginsenoside Rb1 inhibits the reaction [cobaltous chloride results in increased positive regulation of apoptotic process], in PC12 Cells (PMID 23073196)
- ginsenoside Rb1 inhibits the reaction [Lipopolysaccharides results in decreased positive regulation of blood circulation], in Mesentery, Microvessels (PMID 17655881)
- ginsenoside Rb1 inhibits the reaction [Aluminum Chloride results in decreased positive regulation of cell population proliferation], in Osteoblasts, Cells, Cultured (PMID 27470910)
- ginsenoside Rb1 results in increased positive regulation of cell population proliferation, in Osteoblasts, Cells, Cultured (PMID 27470910)
- ginsenoside Rb1 inhibits the reaction [Aluminum Chloride results in decreased positive regulation of glutathione peroxidase activity], in Osteoblasts, Cells, Cultured (PMID 27470910)
- ginsenoside Rb1 inhibits the reaction [Lipopolysaccharides results in increased positive regulation of leukocyte cell-cell adhesion], in Mesentery, Venules, Endothelial Cells (PMID 17655881)
- ginsenoside Rb1 inhibits the reaction [Lipopolysaccharides results in increased positive regulation of leukocyte chemotaxis], in Mesentery, Microvessels (PMID 17655881)
- ginsenoside Rb1 inhibits the reaction [Lipopolysaccharides results in increased positive regulation of mast cell degranulation], in Mesentery, Microvessels (PMID 17655881)
- [astragaloside A co-treated with notoginsenoside R1 co-treated with ginsenoside Rb1 co-treated with ginsenoside Rg1] inhibits the reaction [cobaltous chloride results in decreased positive regulation of mitochondrial membrane potential], in PC12 Cells (PMID 23073196)
- ginsenoside Rb1 inhibits the reaction [cobaltous chloride results in decreased positive regulation of mitochondrial membrane potential], in PC12 Cells (PMID 23073196)
- [ginsenoside Rb1 results in increased positive regulation of mitophagy] inhibits the reaction [alpha-Chlorohydrin results in increased positive regulation of pyroptosis], in Kidney Tubules, Epithelial Cells, Cell Line (PMID 38373586)
- ginsenoside Rb1 inhibits the reaction [alpha-Chlorohydrin results in increased positive regulation of pyroptosis], in Kidney Tubules, Epithelial Cells, Cell Line (PMID 38373586)
- TFEB protein promotes the reaction [ginsenoside Rb1 inhibits the reaction [alpha-Chlorohydrin results in increased positive regulation of pyroptosis]], in Kidney Tubules, Epithelial Cells, Cell Line (PMID 38373586)
- [astragaloside A co-treated with notoginsenoside R1 co-treated with ginsenoside Rb1 co-treated with ginsenoside Rg1] inhibits the reaction [cobaltous chloride results in increased positive regulation of reactive oxygen species biosynthetic process], in PC12 Cells (PMID 23073196)
- ginsenoside Rb1 inhibits the reaction [Aluminum Chloride results in increased positive regulation of reactive oxygen species biosynthetic process], in Osteoblasts, Cells, Cultured (PMID 27470910)
- ginsenoside Rb1 inhibits the reaction [cobaltous chloride results in increased positive regulation of reactive oxygen species biosynthetic process], in PC12 Cells (PMID 23073196)
- ginsenoside Rb1 results in decreased positive regulation of reactive oxygen species biosynthetic process, in Osteoblasts, Cells, Cultured (PMID 27470910)
- ginsenoside Rb1 inhibits the reaction [Aluminum Chloride results in decreased positive regulation of superoxide dismutase activity], in Osteoblasts, Cells, Cultured (PMID 27470910)
